Latter steps of postulated pathway for synthesis of morphine, based on studies with plants
Characterizing Proteins of Unknown Function: Orphan Cytochrome P450 Enzymes as a Paradigm. F. Peter Guengerich, et al. Mol Interv. 2010 Jun;10(3):153-163. PMC2895278, F4

Latter steps of postulated pathway for synthesis of morphine, based on studies with plants. See (–).
